Troglitazone
Sus scrofa, Comparative Toxicogenomics Database, MeSH D000077288

Troglitazone results in decreased expression of mRNA:
- ABCA1, APOA1 (PMID 16530456)
- CLDN1, PPARG (PMID 36596350)

Troglitazone results in increased expression of mRNA:
- CD36, CLDN4, OCLN (PMID 36596350)
- CEBPA (PMID 11225715)

Troglitazone affects the localization of protein:
- ABCA1, SCARB1 (PMID 16530456)

Troglitazone results in decreased expression of protein:
- CLDN1, PPARG (PMID 36596350)

Troglitazone results in increased expression of protein:
- CLDN3, CLDN4 (PMID 36596350)

Troglitazone results in increased phosphorylation of protein:
- MAPK1, MAPK3 (PMID 17065204)

Troglitazone results in increased secretion of protein:
- APOA1 (PMID 16530456)

Troglitazone results in increased activity of protein:
- PPARG (PMID 14506076)

Interactions in context:
- Troglitazone promotes the reaction [APOA1 protein results in increased transport of Cholesterol] (PMID 16530456)
- [Troglitazone co-treated with beta-glycerophosphoric acid co-treated with Ascorbic Acid co-treated with Dexamethasone] results in increased expression of CASP3 mRNA (PMID 30481989)
- T 0070907 inhibits the reaction [Troglitazone inhibits the reaction [deoxynivalenol results in decreased expression of CD36 mRNA]] (PMID 36596350)
- Troglitazone inhibits the reaction [deoxynivalenol results in decreased expression of CD36 mRNA] (PMID 36596350)
- Troglitazone promotes the reaction [[beta-glycerophosphoric acid co-treated with Ascorbic Acid co-treated with Dexamethasone] results in increased expression of CEBPA mRNA] (PMID 30481989)
- PPARG protein affects the reaction [Troglitazone inhibits the reaction [deoxynivalenol results in decreased expression of CLDN3 protein]] (PMID 36596350)
- T 0070907 inhibits the reaction [Troglitazone inhibits the reaction [deoxynivalenol results in decreased expression of CLDN3 protein]] (PMID 36596350)
- Troglitazone inhibits the reaction [deoxynivalenol results in decreased expression of CLDN3 protein] (PMID 36596350)
- PPARG protein affects the reaction [Troglitazone inhibits the reaction [deoxynivalenol results in decreased expression of CLDN4 protein]] (PMID 36596350)
- T 0070907 inhibits the reaction [Troglitazone inhibits the reaction [deoxynivalenol results in decreased expression of CLDN4 protein]] (PMID 36596350)
- Troglitazone inhibits the reaction [deoxynivalenol results in decreased expression of CLDN4 protein] (PMID 36596350)
- Troglitazone promotes the reaction [[beta-glycerophosphoric acid co-treated with Ascorbic Acid co-treated with Dexamethasone] results in increased expression of CTNNB1 mRNA] (PMID 30481989)
- Troglitazone inhibits the reaction [[LHB protein co-treated with INS protein] results in increased expression of CYP17A1 mRNA] (PMID 11889176)
- Troglitazone inhibits the reaction [[LHB protein co-treated with INS protein] results in increased expression of CYP17A1 protein modified form] (PMID 11889176)
- Troglitazone promotes the reaction [[beta-glycerophosphoric acid co-treated with Ascorbic Acid co-treated with Dexamethasone] results in increased expression of FABP4 mRNA] (PMID 30481989)
- Troglitazone promotes the reaction [[beta-glycerophosphoric acid co-treated with Ascorbic Acid co-treated with Dexamethasone] results in increased expression of IGF1 mRNA] (PMID 30481989)
- Troglitazone promotes the reaction [[beta-glycerophosphoric acid co-treated with Ascorbic Acid co-treated with Dexamethasone] results in increased expression of IGF1R mRNA] (PMID 30481989)
- Troglitazone inhibits the reaction [[LHB protein co-treated with INS protein] results in increased abundance of Androstenedione] (PMID 11889176)
- Troglitazone inhibits the reaction [[LHB protein co-treated with INS protein] results in increased abundance of Testosterone] (PMID 11889176)
- Pioglitazone promotes the reaction [Troglitazone results in increased phosphorylation of MAPK1 protein] (PMID 17065204)
- Pioglitazone promotes the reaction [Troglitazone results in increased phosphorylation of MAPK3 protein] (PMID 17065204)
- bisphenol A diglycidyl ether inhibits the reaction [Troglitazone results in increased activity of PPARG protein] (PMID 14506076)
- T 0070907 inhibits the reaction [[Troglitazone co-treated with deoxynivalenol] results in decreased expression of PPARG protein] (PMID 36596350)
- [Troglitazone co-treated with deoxynivalenol] results in decreased expression of PPARG protein (PMID 36596350)
- Troglitazone inhibits the reaction [Pioglitazone results in increased activity of PPARG protein] (PMID 17065204)
- Troglitazone promotes the reaction [[beta-glycerophosphoric acid co-treated with Ascorbic Acid co-treated with Dexamethasone] results in increased expression of PPARG mRNA] (PMID 30481989)
- Troglitazone promotes the reaction [[beta-glycerophosphoric acid co-treated with Ascorbic Acid co-treated with Dexamethasone] results in increased expression of SPP1 mRNA] (PMID 30481989)
- [Troglitazone co-treated with Zinc] inhibits the reaction [N,N,N',N'-tetrakis(2-pyridylmethyl)ethylenediamine results in increased activity of TNF protein] (PMID 15226458)

Effects on cell and tissue processes:
- Troglitazone promotes the reaction [[beta-glycerophosphoric acid co-treated with Ascorbic Acid co-treated with Dexamethasone] results in increased cellular calcium ion homeostasis], in Skin, Stem Cells, Cells, Cultured (PMID 30481989)
- Troglitazone inhibits the reaction [[T 0070907 results in increased endocytosis] which results in increased uptake of CLDN4 protein], in Jejunum, Epithelial Cells, Cell Line (PMID 36596350)
- Troglitazone promotes the reaction [[beta-glycerophosphoric acid co-treated with Ascorbic Acid co-treated with Dexamethasone] results in increased lipid droplet formation], in Skin, Stem Cells, Cells, Cultured (PMID 30481989)
- T 0070907 inhibits the reaction [Troglitazone inhibits the reaction [deoxynivalenol results in decreased tight junction organization]], in Jejunum, Epithelial Cells, Cell Line (PMID 36596350)
- T 0070907 inhibits the reaction [Troglitazone inhibits the reaction [[deoxynivalenol results in decreased tight junction organization] which results in increased transport of fluorescein isothiocyanate dextran]], in Jejunum, Epithelial Cells, Cell Line (PMID 36596350)
- Troglitazone inhibits the reaction [deoxynivalenol results in decreased tight junction organization], in Jejunum, Epithelial Cells, Cell Line (PMID 36596350)
- Troglitazone inhibits the reaction [[deoxynivalenol results in decreased tight junction organization] which results in increased transport of fluorescein isothiocyanate dextran], in Jejunum, Epithelial Cells, Cell Line (PMID 36596350)
